Reaction catalysed:
- 1-amino-1-deoxy-scyllo-inositol 4-phosphate + L-arginine = 1-guanidino-1-deoxy-scyllo-inositol 4-phosphate + L-ornithine
Rhea reactions: 1-amino-1-deoxy-scyllo-inositol 4-phosphate + L-arginine = 1-guanidino-1-deoxy-scyllo-inositol 4-phosphate + L-ornithine (RHEA:13265)
Pathways recorded on its proteins:
- Antibiotic biosynthesis; streptomycin biosynthesis (4)

Swiss-Prot proteins (4 in 2 organisms):
- Streptomyces glaucescens: strB1 (Q54258), strB2 (Q54264)
- Streptomyces griseus: strB1 (P08078), strB2 (P29780)

This is EC 2.1.4.2, scyllo-inosamine-4-phosphate amidinotransferase.
Other names: Inosamine-P amidinotransferase; inosamine-phosphate amidinotransferase; L-arginine:inosamine-P-amidinotransferase; L-arginine:inosamine phosphate amidinotransferase
Class: Transferases (EC 2.-.-.-) > Transferring one-carbon groups (EC 2.1.-.-) > Amidinotransferases (EC 2.1.4.-)
Comments:
- 1D-1-Guanidino-3-amino-1,3-dideoxy-scyllo-inositol 6-phosphate, streptamine phosphate and 2-deoxystreptamine phosphate can also act as acceptors.
- Canavanine can act as donor.
